Pathway figure: Overcoming T cell exhaustion in infection and cancer
Paper: Overcoming T cell exhaustion in infection and cancer. Kristen E. Pauken, et al. Trends Immunol. ;36(4):265-276. PMC4393798, F3
Automatic matches of the figure's words to Homo sapiens gene names (unchecked): APC, LCK, ZAP70, BATF

Caption: Five main mechanisms have been proposed for how PD-1 modulates T cell functions. PD-1 can: (A) directly antagonize T cell receptor (TCR) signaling by recruiting phosphatases to tyrosine-containing motifs in the PD-1 tail [], which can prevent LCK-mediated phosphorylation of ZAP70 [], (B) inhibit CD28-induced activation of PI3K, leading to reduced AKT and mTOR activation [], (C) inhibit the Ras pathway [], (D) induce increased expression of transcription factors including BATF, which can directly suppress transcription of various effector genes [], and (E) impact T cell motility and the stability/duration of T cell/APC interactions [–].
